# octaprenyl diphosphate biosynthesis (PWY-5783)

Organism: Pseudomonas aeruginosa PAO1
Source: PAMDB

## Proteins
Octaprenyl-diphosphate synthase (ispB, PA4569)

## Metabolites
isopentenyl+diphosphate; (2E,6E)-farnesyl+diphosphate; all-trans-octaprenyl+diphosphate; diphosphate